Equation: (6S)-NADPHX + ADP = AMP + phosphate + NADPH + H(+)
Left side:
- (6S)-NADPHX [(S)-NADPHX(4−)]: CHEBI:64076; formula C21H28N7O18P3, charge -4; SMILES NC(=O)C1=CN([C@@H]2O[C@H](COP(=O)([O-])OP(=O)([O-])OC[C@H]3O[C@@H](n4cnc5c(N)ncnc54)[C@H](OP(=O)([O-])[O-])[C@@H]3O)[C@@H](O)[C@H]2O)[C@@H](O)CC1
- ADP [ADP(3−)]: CHEBI:456216; formula C10H12N5O10P2, charge -3; SMILES Nc1ncnc2c1ncn2[C@@H]1O[C@H](COP(=O)([O-])OP(=O)([O-])[O-])[C@@H](O)[C@H]1O
Right side:
- AMP [adenosine 5'-monophosphate(2−)]: CHEBI:456215; formula C10H12N5O7P, charge -2; SMILES Nc1ncnc2c1ncn2[C@@H]1O[C@H](COP(=O)([O-])[O-])[C@@H](O)[C@H]1O
- phosphate [hydrogenphosphate]: CHEBI:43474; formula HO4P, charge -2; SMILES O=P([O-])([O-])O
- NADPH [NADPH(4−)]: CHEBI:57783; formula C21H26N7O17P3, charge -4; SMILES NC(=O)C1=CN([C@@H]2O[C@H](COP(=O)([O-])OP(=O)([O-])OC[C@H]3O[C@@H](n4cnc5c(N)ncnc54)[C@H](OP(=O)([O-])[O-])[C@@H]3O)[C@@H](O)[C@H]2O)C=CC1
- H(+) [hydron]: CHEBI:15378; formula H, charge 1; SMILES [H+]
Reaction SMILES (left to right): NC(=O)C1=CN([C@@H]2O[C@H](COP(=O)([O-])OP(=O)([O-])OC[C@H]3O[C@@H](N4C=NC5=C4N=CN=C5N)[C@H](OP(=O)([O-])[O-])[C@@H]3O)[C@@H](O)[C@H]2O)[C@@H](O)CC1.NC1=NC=NC2=C1N=CN2[C@@H]1O[C@H](COP(=O)([O-])OP(=O)([O-])[O-])[C@@H](O)[C@H]1O>>NC1=NC=NC2=C1N=CN2[C@@H]1O[C@H](COP(=O)([O-])[O-])[C@@H](O)[C@H]1O.O=P([O-])([O-])O.NC(=O)C1=CN([C@@H]2O[C@H](COP(=O)([O-])OP(=O)([O-])OC[C@H]3O[C@@H](N4C=NC5=C4N=CN=C5N)[C@H](OP(=O)([O-])[O-])[C@@H]3O)[C@@H](O)[C@H]2O)C=CC1.[H+]
Status: approved, chemically balanced.

Enzymes curated in Swiss-Prot (49 proteins, 49 organisms):
- Bacillus subtilis (strain 168): nnrD (P94368; physiological direction left-to-right; experimental; PMID:22940582)
- Escherichia coli (strain K12): nnr (P31806; experimental; PMID:21994945)
- Aquifex aeolicus (strain VF5): nnr (O67377)
- Archaeoglobus fulgidus (strain ATCC 49558 / DSM 4304 / JCM 9628 / NBRC 100126 / VC-16): nnr (O29407)
- Bordetella pertussis (strain Tohama I / ATCC BAA-589 / NCTC 13251): nnrD (Q7VU32; by sequence model)
- Cenarchaeum symbiosum (strain A): nnrD (A0RU82; by sequence model)
- Corynebacterium glutamicum (strain ATCC 13032 / DSM 20300 / JCM 1318 / BCRC 11384 / CCUG 27702 / LMG 3730 / NBRC 12168 / NCIMB 10025 / NRRL B-2784 / 534): nnr (Q8NSS3)
- Coxiella burnetii (strain RSA 493 / Nine Mile phase I): nnr (Q83CM5)
- Dictyoglomus turgidum (strain DSM 6724 / Z-1310): nnr (B8E2P6)
- Enterococcus faecalis (strain ATCC 700802 / V583): nnrD (Q833Y3; by sequence model)
- Flavobacterium psychrophilum (strain ATCC 49511 / DSM 21280 / CIP 103535 / JIP02/86): nnrD (A6GXW4; by sequence model)
- Gloeobacter violaceus (strain ATCC 29082 / PCC 7421): nnr (Q7NIE6)
- Haloterrigena turkmenica (strain ATCC 51198 / DSM 5511 / JCM 9101 / NCIMB 13204 / VKM B-1734 / 4k) (Halococcus turkmenicus): nnrD (D2RXF6; by sequence model)
- Helicobacter pylori (strain ATCC 700392 / 26695) (Campylobacter pylori): nnr (P56176)
- Helicobacter pylori (strain J99 / ATCC 700824) (Campylobacter pylori J99): nnr (Q9ZJM4)
- Hyperthermus butylicus (strain DSM 5456 / JCM 9403 / PLM1-5): nnr (A2BLC0)
- Korarchaeum cryptofilum (strain OPF8): nnr (B1L3W1)
- Lactiplantibacillus plantarum (strain ATCC BAA-793 / NCIMB 8826 / WCFS1) (Lactobacillus plantarum): nnrD (F9UN92; by sequence model)
- Lactococcus lactis subsp. lactis (strain IL1403) (Streptococcus lactis): nnrD (Q9CIU7; by sequence model)
- Leishmania braziliensis: LBRM_14_1360 (A4H7T9)
- Leishmania infantum: LINJ_14_1270 (A4HW65)
- Leishmania major: LMJF_14_1190 (Q4QFL5)
- Listeria monocytogenes serovar 1/2a (strain ATCC BAA-679 / EGD-e): nnrD (Q8Y6R2; by sequence model)
- Methanocaldococcus jannaschii (strain ATCC 43067 / DSM 2661 / JAL-1 / JCM 10045 / NBRC 100440) (Methanococcus jannaschii): nnr (Q58981)
- Methanopyrus kandleri (strain AV19 / DSM 6324 / JCM 9639 / NBRC 100938): nnr (Q8TX67)
- Methanospirillum hungatei JF-1 (strain ATCC 27890 / DSM 864 / NBRC 100397 / JF-1): nnr (Q2FT57)
- Methanothermobacter thermautotrophicus (strain ATCC 29096 / DSM 1053 / JCM 10044 / NBRC 100330 / Delta H) (Methanobacterium thermoautotrophicum): nnr (O27324)
- Moorella thermoacetica (strain ATCC 39073 / JCM 9320): nnr (Q2RGI2)
- Mycobacterium leprae (strain TN): nnr (P37391)
- Mycobacterium tuberculosis (strain ATCC 25618 / H37Rv): nnr (P9WF11)
- Mycobacterium tuberculosis (strain CDC 1551 / Oshkosh): nnr (P9WF10)
- Natrialba magadii (strain ATCC 43099 / DSM 3394 / CCM 3739 / CIP 104546 / IAM 13178 / JCM 8861 / NBRC 102185 / NCIMB 2190 / MS3) (Natronobacterium magadii): nnrD (D3SQW0; by sequence model)
- Neisseria gonorrhoeae (strain ATCC 700825 / FA 1090): nnrD (Q5F8G9; by sequence model)
- Neisseria meningitidis serogroup B (strain ATCC BAA-335 / MC58): nnrD1 (Q9JRZ9; by sequence model)
- Nitrosopumilus maritimus (strain SCM1): nnrD (A9A498; by sequence model)
- Pyrobaculum aerophilum (strain ATCC 51768 / DSM 7523 / JCM 9630 / CIP 104966 / NBRC 100827 / IM2): nnr (Q8ZV04)
- Rhodopirellula baltica (strain DSM 10527 / NCIMB 13988 / SH1): nnrD (Q7UFW7; by sequence model)
- Salinibacter ruber (strain DSM 13855 / M31): nnr (Q2S580)
- Staphylococcus aureus (strain NCTC 8325 / PS 47): nnrD (Q2G2P8; by sequence model)
- Streptococcus pneumoniae (strain ATCC BAA-255 / R6): nnrD (Q8DQD2; by sequence model)
- Streptococcus thermophilus: nnrD (P96051; by sequence model)
- Synechocystis sp. (strain ATCC 27184 / PCC 6803 / Kazusa): nnr (P74217)
- Thermanaerovibrio acidaminovorans (strain ATCC 49978 / DSM 6589 / Su883) (Selenomonas acidaminovorans): nnr (D1BAA5)
- Thermodesulfovibrio yellowstonii (strain ATCC 51303 / DSM 11347 / YP87): nnr (B5YIM0)
- Thermofilum pendens (strain DSM 2475 / Hrk 5): nnr (A1S0R2)
- Thermosynechococcus vestitus (strain NIES-2133 / IAM M-273 / BP-1): nnr (Q8DGC3)
- Thermotoga maritima (strain ATCC 43589 / DSM 3109 / JCM 10099 / NBRC 100826 / MSB8): nnr (Q9X024)
- Vibrio cholerae serotype O1 (strain ATCC 39315 / El Tor Inaba N16961): nnr (Q9KMX5)
- Xanthomonas campestris pv. campestris (strain ATCC 33913 / DSM 3586 / NCPPB 528 / LMG 568 / P 25): nnrD (Q8PBP3; by sequence model)

Literature: PMID:21994945

Enzyme classification: EC 4.2.1.136, ADP-dependent NAD(P)H-hydrate dehydratase
Gene Ontology function: GO:0052855 ADP-dependent NAD(P)H-hydrate dehydratase activity
Cross-references: EcoCyc RXN-13141; MetaCyc RXN-13141; KEGG R10268
Rhea entry RHEA:32235.
